# Nifurquinazol (USAN/INN)
KEGG drug D05164

## Properties
* Formula: C16H16N4O5
* Exact mass: 344.1121
* Mol weight: 344.32

## Efficacy
* Antibacterial

## Class
* Antibacterial
* DG01553  5-Nitrofuran antibacterial

## Classification
* Drug groups > Antibacterial > DG01553  5-Nitrofuran antibacterial
* Antimicrobials > Antibacterials > Bactericidal action > 5-Nitrofurans

## Comment
* 5-Nitrofuran derivative

## Cross-references
* CAS: 5055-20-9
* PubChem: 47206888
* LigandBox: D05164
* J-GLOBAL: J8.803J
